# Stealthin C <=> Prekinamycin
KEGG reaction R06673

## Equation
Stealthin C <=> Prekinamycin

## Compounds
  Stealthin C (C12392, C18H13NO4)
  Prekinamycin (C12393, C18H10N2O4)

## Substrate-product pairs
  Stealthin C / Prekinamycin (RC02539)

## Pathways
  Biosynthesis of type II polyketide products (map01057)
